SynGO synapse annotation of Lpar1
Organism: Rattus norvegicus
Type: Gene Ontology causal activity model
Rationale: Fig.1: "Expression pattern of LPA1 in the HN supports a role for lysophospholipids in the control of synaptic neurotransmission" - "Three-dimensional reconstructions agreed with a cytoplasmic and membrane localization of LPA1 in perikarya and main dendritic branches of HMNs (Fig 1E and 1F). Triple immunofluorescence for LPA1, SMI32, and the vesicular glutamate (VGLUT2) or GABA (VGAT) transporters as synaptic markers confirmed that LPA1-ir puncta were colocalizing with excitatory (VGLUT2-ir) or inhibitory (VGAT-ir) presynaptic structures (Fig 1G, 1H, 1J, and 1K). Both excitatory and inhibitory inputs were also found apposed to SMI32-ir neuropil or somata coexpressing LPA1 (Fig 1H and 1I). Although LPA1 expression in other neural cell types is not excluded, this expression pattern supports pre and/or postsynaptic roles of LPA1 at the main excitatory and inhibitory inputs on HMNs, suggesting a potential contribution of LPA to motoneuron physiology." Fig.6: "LPA induces GABAAergic STD and GABAAγ2 dephosphorylation via postsynaptic LPA1-RhoA/ROCK-CaN signaling" - "Multiple immunolabeling confocal images of the HN from P7 rats showing colocalization between LPA1-ir and gephyrin-ir (top). 3-D reconstruction (bottom) showing that LPA1-ir colocalizes with gephyrin in a SMI32-ir HMN.". Experimental description: - "Multiple immunolabeling confocal images of the HN from P7 rats showing a close relationship between LPA1-ir patches and structures expressing the nonphosphorylated form of neurofilament H"

Annotated activities:
1. activity of Lpar1 [PMID 25996636]
   occurs in: postsynaptic membrane (part of GABA-ergic synapse (part of medulla oblongata)) [PMID 25996636]

Gene products: Lpar1